EC 1.8.1.10: CoA-glutathione reductase

Reaction catalysed:
- glutathione + NADP(+) + CoA = CoA-glutathione + NADPH + H(+)
Other names: CoA-glutathione reductase (NADPH); coenzyme A disulfide-glutathione reductase; coenzyme A glutathione disulfide reductase; NADPH:CoA-glutathione oxidoreductase; NADPH-dependent coenzyme A-SS-glutathione reductase
Comments:
- The substrate is a mixed disulfide.
- May be identical to EC 1.8.1.9.
- Formerly EC 1.6.4.6.
Class: Oxidoreductases (EC 1.-.-.-) > Acting on a sulfur group of donors (EC 1.8.-.-) > With NAD(+) or NADP(+) as acceptor (EC 1.8.1.-)
Rhea reactions: glutathione + NADP(+) + CoA = CoA-glutathione + NADPH + H(+) (RHEA:14617)
